Organism: Bos taurus
Type: enzyme
General function: Involved in protein binding

Associated metabolites
Zinc

Protein: RNF122 protein (gene RNF122, UniProt A7MB42, BMDBP02338)